Candidate Homo sapiens genes, from OCR of the figure and alias matching: EGF, SMO, PTEN, SPR, JUN

Caption: Signaling pathway components used to test gene–compound interactions. Key components of Hh (a), insulin/PI3K (b), Ras/MAPK (c), JNK (d), Wnt (e), cell cycle (f), and apoptosis (g) are depicted. Arrows indicate activation and T bars represent inhibition. For simplicity, only the core components of each pathway are shown. Pathway components used for gene–compound interaction experiments are in blue and compounds are in red
Paper: In vivo analysis of compound activity and mechanism of action using epistasis in Drosophila. Erdem Bangi, et al. J Chem Biol. 2011 Apr;4(2):55-68. PMC3077214, F1
Pathway figure: Signaling pathway components used to test gene–compound interactions
